Curated chemical-gene interactions, Comparative Toxicogenomics Database
Organism: Homo sapiens

The compound results in increased expression of mRNA:
- CXCL8, IL10, IL1B, TNF (PMID 21384497)
- CASP3, HMOX1, TNFRSF10A (PMID 22654482)
- CXCL10, CXCL9 (PMID 24471457)
- GCLC, GCLM (PMID 23266269)
- BDNF (PMID 32059401)
- MAP1LC3B (PMID 30465897)

The compound results in increased expression of protein:
- ATG7, BAX, BECN1, FAS, FASLG (PMID 28219700)
- CASP9, SQSTM1 (PMID 30465897)
- CXCL10, CXCL9 (PMID 24471457)
- HMOX1 (PMID 23266269)

The compound results in decreased expression of protein:
- ADAM17, BACE1, PSEN1 (PMID 23041113)
- BCL2, CASP9 (PMID 28219700)
- BID (PMID 30465897)

The compound results in decreased expression of mRNA:
- ADAM10, ADAM17, PSEN1 (PMID 23041113)

The compound affects the localization of protein:
- ADAM17, PSEN1 (PMID 23041113)
- NFE2L2 (PMID 23266269)

The compound results in decreased phosphorylation of protein:
- AKT1, EGFR, MTOR (PMID 30465897)

The compound results in increased phosphorylation of protein:
- CAMK2A, PRKAA1, STK11 (PMID 23266269)

The compound results in increased cleavage of protein:
- CASP3, CASP8, PARP1 (PMID 28219700)

The compound results in decreased secretion of protein modified form:
- APP (PMID 23041113)

The compound results in increased activity of protein:
- CASP3 (PMID 22654482)

The compound results in decreased expression of protein modified form:
- MTOR (PMID 28219700)

The compound affects the expression of protein:
- SQSTM1 (PMID 28219700)

Interactions in context:
- [the compound results in decreased expression of BACE1 protein] which results in decreased secretion of APP protein modified form (PMID 23041113)
- [the compound results in decreased expression of PSEN1 mRNA] which results in decreased secretion of APP protein modified form (PMID 23041113)
- [the compound results in decreased expression of PSEN1 protein] which results in decreased secretion of APP protein modified form (PMID 23041113)
- the compound inhibits the reaction [1-Methyl-4-phenylpyridinium results in decreased expression of BDNF mRNA] (PMID 32059401)
- 3-methyladenine inhibits the reaction [the compound results in increased cleavage of CASP3 protein] (PMID 28219700)
- 3-methyladenine promotes the reaction [the compound results in increased expression of and results in increased cleavage of CASP3 protein] (PMID 30465897)
- Acetylcysteine inhibits the reaction [the compound results in increased cleavage of CASP3 protein] (PMID 28219700)
- benzyloxycarbonyl-valyl-alanyl-aspartic acid analog inhibits the reaction [the compound results in increased expression of and results in increased cleavage of CASP3 protein] (PMID 30465897)
- benzyloxycarbonyl-valyl-alanyl-aspartyl-fluoromethane inhibits the reaction [the compound results in increased cleavage of CASP3 protein] (PMID 28219700)
- the compound results in increased expression of and results in increased cleavage of CASP3 protein (PMID 30465897)
- Chloroquine inhibits the reaction [the compound results in increased cleavage of CASP3 protein] (PMID 28219700)
- Chloroquine promotes the reaction [the compound results in increased expression of and results in increased cleavage of CASP3 protein] (PMID 30465897)
- Dactinomycin inhibits the reaction [the compound results in increased expression of CASP3 mRNA] (PMID 22654482)
- pyrazolanthrone inhibits the reaction [the compound results in increased expression of CASP3 mRNA] (PMID 22654482)
- SB 203580 inhibits the reaction [the compound results in increased expression of CASP3 mRNA] (PMID 22654482)
- U 0126 promotes the reaction [the compound results in increased expression of CASP3 mRNA] (PMID 22654482)
- Acetylcysteine inhibits the reaction [the compound results in increased cleavage of CASP8 protein] (PMID 28219700)
- CAT protein inhibits the reaction [the compound results in increased abundance of Reactive Oxygen Species] (PMID 28219700)
- [Particulate Matter co-treated with the compound] results in increased expression of CDKN1A mRNA (PMID 23454527)
- [Vehicle Emissions co-treated with the compound] results in increased expression of CDKN1A mRNA (PMID 23454527)
- 15-deoxyprostaglandin J2 inhibits the reaction [the compound results in increased expression of CXCL10 mRNA] (PMID 24471457)
- 15-deoxyprostaglandin J2 inhibits the reaction [the compound results in increased expression of CXCL10 protein] (PMID 24471457)
- 4-(5H-dibenzo(a,d)cyclohepten-5-ylidene)-1-(4-(2H-tetrazol-5-yl)butyl)piperidine inhibits the reaction [butenafine inhibits the reaction [the compound results in increased expression of CXCL10 protein]] (PMID 24471457)
- amorolfine inhibits the reaction [the compound results in increased expression of CXCL10 mRNA] (PMID 24471457)
- amorolfine inhibits the reaction [the compound results in increased expression of CXCL10 protein] (PMID 24471457)
- butenafine inhibits the reaction [the compound results in increased expression of CXCL10 mRNA] (PMID 24471457)
- butenafine inhibits the reaction [the compound results in increased expression of CXCL10 protein] (PMID 24471457)
- Itraconazole inhibits the reaction [the compound results in increased expression of CXCL10 mRNA] (PMID 24471457)
- Itraconazole inhibits the reaction [the compound results in increased expression of CXCL10 protein] (PMID 24471457)
- Ketoconazole inhibits the reaction [the compound results in increased expression of CXCL10 mRNA] (PMID 24471457)
- Ketoconazole inhibits the reaction [the compound results in increased expression of CXCL10 protein] (PMID 24471457)
- luliconazole inhibits the reaction [the compound results in increased expression of CXCL10 mRNA] (PMID 24471457)
- luliconazole inhibits the reaction [the compound results in increased expression of CXCL10 protein] (PMID 24471457)
- Protein Kinase Inhibitors inhibits the reaction [the compound results in increased expression of CXCL10 mRNA] (PMID 24471457)
- Protein Kinase Inhibitors inhibits the reaction [the compound results in increased expression of CXCL10 protein] (PMID 24471457)
- Terbinafine inhibits the reaction [the compound results in increased expression of CXCL10 mRNA] (PMID 24471457)
- Terbinafine inhibits the reaction [the compound results in increased expression of CXCL10 protein] (PMID 24471457)
- VPC32183 inhibits the reaction [the compound results in increased expression of CXCL10 mRNA] (PMID 24471457)
- VPC32183 inhibits the reaction [the compound results in increased expression of CXCL10 protein] (PMID 24471457)
- Protein Kinase Inhibitors inhibits the reaction [the compound results in increased expression of CXCL9 mRNA] (PMID 24471457)
- Protein Kinase Inhibitors inhibits the reaction [the compound results in increased expression of CXCL9 protein] (PMID 24471457)
- VPC32183 inhibits the reaction [the compound results in increased expression of CXCL9 mRNA] (PMID 24471457)
- VPC32183 inhibits the reaction [the compound results in increased expression of CXCL9 protein] (PMID 24471457)
- Acetylcysteine inhibits the reaction [the compound results in increased expression of FAS protein] (PMID 28219700)
- Acetylcysteine inhibits the reaction [the compound results in increased expression of FASLG protein] (PMID 28219700)
- [the compound results in increased expression of HMOX1 protein] inhibits the reaction [tert-Butylhydroperoxide results in increased abundance of Reactive Oxygen Species] (PMID 23266269)
- [the compound results in increased expression of HMOX1 protein] which results in decreased susceptibility to tert-Butylhydroperoxide (PMID 23266269)
- [Particulate Matter co-treated with the compound] results in increased expression of MAPK9 mRNA (PMID 23454527)
- [Vehicle Emissions co-treated with the compound] results in increased expression of MAPK9 mRNA (PMID 23454527)
- Acetylcysteine inhibits the reaction [the compound results in decreased expression of MTOR protein modified form] (PMID 28219700)
- 15-deoxyprostaglandin J2 inhibits the reaction [the compound results in increased phosphorylation of and results in increased activity of STAT1 protein] (PMID 24471457)
- 4-(5H-dibenzo(a,d)cyclohepten-5-ylidene)-1-(4-(2H-tetrazol-5-yl)butyl)piperidine inhibits the reaction [butenafine inhibits the reaction [the compound results in increased activity of STAT1 protein]] (PMID 24471457)
- amorolfine inhibits the reaction [the compound results in increased phosphorylation of and results in increased activity of STAT1 protein] (PMID 24471457)
- the compound results in increased expression of and results in increased phosphorylation of and results in increased activity of STAT1 protein (PMID 24471457)
- butenafine inhibits the reaction [the compound results in increased phosphorylation of and results in increased activity of STAT1 protein] (PMID 24471457)
- Itraconazole inhibits the reaction [the compound results in increased phosphorylation of and results in increased activity of STAT1 protein] (PMID 24471457)
- Ketoconazole inhibits the reaction [the compound results in increased phosphorylation of and results in increased activity of STAT1 protein] (PMID 24471457)
- luliconazole inhibits the reaction [the compound results in increased phosphorylation of and results in increased activity of STAT1 protein] (PMID 24471457)
- Protein Kinase Inhibitors inhibits the reaction [the compound results in increased expression of and results in increased phosphorylation of and results in increased activity of STAT1 protein] (PMID 24471457)
- Terbinafine inhibits the reaction [the compound results in increased phosphorylation of and results in increased activity of STAT1 protein] (PMID 24471457)
- VPC32183 inhibits the reaction [the compound results in increased expression of and results in increased phosphorylation of and results in increased activity of STAT1 protein] (PMID 24471457)

Effects on cell and tissue processes:
- the compound results in increased apoptotic process, in K562 Cells (PMID 30465897)
- the compound results in increased autophagy, in K562 Cells (PMID 30465897)
- 2-(4-morpholinyl)-8-phenyl-4H-1-benzopyran-4-one inhibits the reaction [the compound results in decreased cell growth], in K562 Cells (PMID 30465897)
- 3-methyladenine promotes the reaction [the compound results in decreased cell growth], in K562 Cells (PMID 30465897)
- benzyloxycarbonyl-valyl-alanyl-aspartic acid analog inhibits the reaction [the compound results in decreased cell growth], in K562 Cells (PMID 30465897)
- the compound results in decreased cell growth, in K562 Cells (PMID 30465897)
- Chloroquine promotes the reaction [the compound results in decreased cell growth], in K562 Cells (PMID 30465897)
- the compound results in increased cellular response to DNA damage stimulus, in K562 Cells (PMID 30465897)
- the compound affects I-kappaB kinase/NF-kappaB signaling, in Lung, Epithelial Cells, Cell Line, Tumor (PMID 23454527)
- the compound affects JNK cascade, in Lung, Epithelial Cells, Cell Line, Tumor (PMID 23454527)
- the compound inhibits the reaction [Particulate Matter affects negative regulation of apoptotic process], in Lung, Epithelial Cells, Cell Line, Tumor (PMID 23454527)
- the compound inhibits the reaction [Vehicle Emissions affects negative regulation of apoptotic process], in Lung, Epithelial Cells, Cell Line, Tumor (PMID 23454527)
- the compound affects negative regulation of cell population proliferation, in Hep G2 Cells (PMID 22654482)
- the compound affects negative regulation of cell population proliferation, in MCF-7 Cells (PMID 22654482)
- the compound results in increased negative regulation of mitotic cell cycle, in K562 Cells (PMID 30465897)
- 3-methyladenine inhibits the reaction [the compound results in increased positive regulation of apoptotic DNA fragmentation], in Mammary Glands, Human, Cell Line, Tumor (PMID 28219700)
- Acetylcysteine inhibits the reaction [the compound results in increased positive regulation of apoptotic DNA fragmentation], in Mammary Glands, Human, Cell Line, Tumor (PMID 28219700)
- benzyloxycarbonyl-valyl-alanyl-aspartyl-fluoromethane inhibits the reaction [the compound results in increased positive regulation of apoptotic DNA fragmentation], in Mammary Glands, Human, Cell Line, Tumor (PMID 28219700)
- the compound results in decreased positive regulation of apoptotic DNA fragmentation, in Mammary Glands, Human, Cell Line, Tumor (PMID 28219700)
- Chloroquine inhibits the reaction [the compound results in increased positive regulation of apoptotic DNA fragmentation], in Mammary Glands, Human, Cell Line, Tumor (PMID 28219700)
- the compound inhibits the reaction [1-Methyl-4-phenylpyridinium results in increased positive regulation of apoptotic process], in Neural Stem Cells, Cell Line, Tumor (PMID 32059401)
- [Particulate Matter co-treated with the compound] affects positive regulation of apoptotic process, in Lung, Epithelial Cells, Cell Line, Tumor (PMID 23454527)
- [Vehicle Emissions co-treated with the compound] affects positive regulation of apoptotic process, in Lung, Epithelial Cells, Cell Line, Tumor (PMID 23454527)
- 3-methyladenine inhibits the reaction [the compound results in increased positive regulation of autophagosome assembly], in Mammary Glands, Human, Cell Line, Tumor (PMID 28219700)
- Acetylcysteine inhibits the reaction [the compound results in increased positive regulation of autophagosome assembly], in Mammary Glands, Human, Cell Line, Tumor (PMID 28219700)
- benzyloxycarbonyl-valyl-alanyl-aspartyl-fluoromethane inhibits the reaction [the compound results in increased positive regulation of autophagosome assembly], in Mammary Glands, Human, Cell Line, Tumor (PMID 28219700)
- the compound results in decreased positive regulation of autophagosome assembly, in Mammary Glands, Human, Cell Line, Tumor (PMID 28219700)
- [Chloroquine results in decreased positive regulation of autophagosome maturation] promotes the reaction [the compound results in increased positive regulation of autophagosome assembly], in Mammary Glands, Human, Cell Line, Tumor (PMID 28219700)
- [Chloroquine results in decreased positive regulation of autophagosome maturation] promotes the reaction [the compound results in increased protein lipidation involved in autophagosome assembly], in Mammary Glands, Human, Cell Line, Tumor (PMID 28219700)
- Acetylcysteine promotes the reaction [[Particulate Matter co-treated with the compound] affects positive regulation of cell death], in Lung, Epithelial Cells, Cell Line, Tumor (PMID 23454527)
- Acetylcysteine promotes the reaction [[Vehicle Emissions co-treated with the compound] affects positive regulation of cell death], in Lung, Epithelial Cells, Cell Line, Tumor (PMID 23454527)
- the compound results in increased positive regulation of cell death, in Hepatocytes, Cell Line (PMID 27501764)
- pyrazolanthrone inhibits the reaction [the compound results in increased positive regulation of cell death], in Hepatocytes, Cell Line (PMID 27501764)
- pyrazolanthrone promotes the reaction [[Particulate Matter co-treated with the compound] affects positive regulation of cell death], in Lung, Epithelial Cells, Cell Line, Tumor (PMID 23454527)
- pyrazolanthrone promotes the reaction [[Vehicle Emissions co-treated with the compound] affects positive regulation of cell death], in Lung, Epithelial Cells, Cell Line, Tumor (PMID 23454527)
- [[Taurine binds to Zinc] which co-treated with poly(N-vinylpyrrolidine)] inhibits the reaction [the compound results in increased positive regulation of cell death], in Hepatocytes, Cell Line (PMID 27501764)
- [Taurine co-treated with Zinc Acetate] inhibits the reaction [the compound results in increased positive regulation of cell death], in Hepatocytes, Cell Line (PMID 27501764)
- Taurine inhibits the reaction [the compound results in increased positive regulation of cell death], in Hepatocytes, Cell Line (PMID 27501764)
- 3-methyladenine inhibits the reaction [the compound results in decreased positive regulation of cell population proliferation], in Mammary Glands, Human, Cell Line, Tumor (PMID 28219700)
- Acetylcysteine inhibits the reaction [the compound results in decreased positive regulation of cell population proliferation], in Mammary Glands, Human, Cell Line, Tumor (PMID 28219700)
- benzyloxycarbonyl-valyl-alanyl-aspartyl-fluoromethane inhibits the reaction [the compound results in decreased positive regulation of cell population proliferation], in Mammary Glands, Human, Cell Line, Tumor (PMID 28219700)
- the compound results in decreased positive regulation of cell population proliferation, in Mammary Glands, Human, Cell Line, Tumor (PMID 28219700)
- the compound results in decreased positive regulation of cell population proliferation, in Mammary Glands, Human, Epithelial Cells, Cell Line (PMID 28219700)
- Chloroquine inhibits the reaction [the compound results in decreased positive regulation of cell population proliferation], in Mammary Glands, Human, Cell Line, Tumor (PMID 28219700)
- the compound affects positive regulation of cellular response to oxidative stress, in Hep G2 Cells (PMID 22654482)
- the compound affects positive regulation of cellular response to oxidative stress, in MCF-7 Cells (PMID 22654482)
- the compound affects positive regulation of extrinsic apoptotic signaling pathway via death domain receptors, in Hep G2 Cells (PMID 22654482)
- the compound affects positive regulation of extrinsic apoptotic signaling pathway via death domain receptors, in MCF-7 Cells (PMID 22654482)
- the compound affects positive regulation of intrinsic apoptotic signaling pathway, in Hep G2 Cells (PMID 22654482)
- the compound affects positive regulation of intrinsic apoptotic signaling pathway, in MCF-7 Cells (PMID 22654482)
- Acetylcysteine inhibits the reaction [the compound results in decreased positive regulation of mitochondrial membrane potential], in Mammary Glands, Human, Cell Line, Tumor (PMID 28219700)
- the compound results in decreased positive regulation of mitochondrial membrane potential, in Mammary Glands, Human, Cell Line, Tumor (PMID 28219700)
- ABCB1A gene mutant form inhibits the reaction [the compound inhibits the reaction [8-hydroxy-11,12-epoxyeicosa-5,9,14-trienoic acid results in increased positive regulation of neutrophil migration]], in Neutrophils (PMID 30102254)
- the compound inhibits the reaction [8-hydroxy-11,12-epoxyeicosa-5,9,14-trienoic acid results in increased positive regulation of neutrophil migration], in Neutrophils (PMID 30102254)
- FAAH protein inhibits the reaction [the compound inhibits the reaction [8-hydroxy-11,12-epoxyeicosa-5,9,14-trienoic acid results in increased positive regulation of neutrophil migration]], in Neutrophils (PMID 30102254)
- acetovanillone inhibits the reaction [the compound results in increased positive regulation of reactive oxygen species biosynthetic process], in Mammary Glands, Human, Cell Line, Tumor (PMID 28219700)
- Acetylcysteine inhibits the reaction [the compound results in increased positive regulation of reactive oxygen species biosynthetic process], in Mammary Glands, Human, Cell Line, Tumor (PMID 28219700)
- the compound results in decreased positive regulation of reactive oxygen species biosynthetic process, in Mammary Glands, Human, Cell Line, Tumor (PMID 28219700)
- the compound affects positive regulation of RNA biosynthetic process, in Hep G2 Cells (PMID 22654482)
- the compound affects positive regulation of RNA biosynthetic process, in MCF-7 Cells (PMID 22654482)
- 3-methyladenine inhibits the reaction [the compound results in increased protein lipidation involved in autophagosome assembly], in Mammary Glands, Human, Cell Line, Tumor (PMID 28219700)
- Acetylcysteine inhibits the reaction [the compound results in increased protein lipidation involved in autophagosome assembly], in Mammary Glands, Human, Cell Line, Tumor (PMID 28219700)
- benzyloxycarbonyl-valyl-alanyl-aspartyl-fluoromethane inhibits the reaction [the compound results in increased protein lipidation involved in autophagosome assembly], in Mammary Glands, Human, Cell Line, Tumor (PMID 28219700)
- the compound results in decreased protein lipidation involved in autophagosome assembly, in Mammary Glands, Human, Cell Line, Tumor (PMID 28219700)
- the compound affects reactive oxygen species metabolic process, in Hep G2 Cells (PMID 22654482)
- the compound affects reactive oxygen species metabolic process, in MCF-7 Cells (PMID 22654482)
- the compound affects regulation of mitochondrial membrane potential, in K562 Cells (PMID 30465897)
- the compound results in increased release of cytochrome c from mitochondria, in K562 Cells (PMID 30465897)
- the compound affects response to oxidative stress, in Lung, Epithelial Cells, Cell Line, Tumor (PMID 23454527)
- amorolfine inhibits the reaction [the compound results in increased thromboxane transport], in Foreskin, Keratinocytes, Cells, Cultured (PMID 24471457)
- amorolfine inhibits the reaction [[the compound results in increased thromboxane transport] which results in increased secretion of Thromboxane B2], in Foreskin, Keratinocytes, Cells, Cultured (PMID 24471457)
- the compound results in increased thromboxane transport, in Foreskin, Keratinocytes, Cells, Cultured (PMID 24471457)
- [the compound results in increased thromboxane transport] which results in increased secretion of Thromboxane B2, in Foreskin, Keratinocytes, Cells, Cultured (PMID 24471457)
- butenafine inhibits the reaction [the compound results in increased thromboxane transport], in Foreskin, Keratinocytes, Cells, Cultured (PMID 24471457)
- butenafine inhibits the reaction [[the compound results in increased thromboxane transport] which results in increased secretion of Thromboxane B2], in Foreskin, Keratinocytes, Cells, Cultured (PMID 24471457)
- Itraconazole inhibits the reaction [the compound results in increased thromboxane transport], in Foreskin, Keratinocytes, Cells, Cultured (PMID 24471457)
- Itraconazole inhibits the reaction [[the compound results in increased thromboxane transport] which results in increased secretion of Thromboxane B2], in Foreskin, Keratinocytes, Cells, Cultured (PMID 24471457)
- Ketoconazole inhibits the reaction [the compound results in increased thromboxane transport], in Foreskin, Keratinocytes, Cells, Cultured (PMID 24471457)
- Ketoconazole inhibits the reaction [[the compound results in increased thromboxane transport] which results in increased secretion of Thromboxane B2], in Foreskin, Keratinocytes, Cells, Cultured (PMID 24471457)
- luliconazole inhibits the reaction [the compound results in increased thromboxane transport], in Foreskin, Keratinocytes, Cells, Cultured (PMID 24471457)
- luliconazole inhibits the reaction [[the compound results in increased thromboxane transport] which results in increased secretion of Thromboxane B2], in Foreskin, Keratinocytes, Cells, Cultured (PMID 24471457)
- Terbinafine inhibits the reaction [the compound results in increased thromboxane transport], in Foreskin, Keratinocytes, Cells, Cultured (PMID 24471457)
- Terbinafine inhibits the reaction [[the compound results in increased thromboxane transport] which results in increased secretion of Thromboxane B2], in Foreskin, Keratinocytes, Cells, Cultured (PMID 24471457)

Compound: Biological Products (MeSH D001688)
